HHV6 CCRs chemokine agonist
KEGG ortholog K23392
Symbol: vCCL4a, U83

Pathways:
* Viral protein interaction with cytokine and cytokine receptor (map04061)

Functional classification:
* KEGG Orthology (KO) > Brite Hierarchies > Viral protein families > Viral proteins
* Viral proteins > dsDNA viruses > Human herpesvirus 6
* Viral network perturbations [br03223.html] > Cytokine-cytokine receptor interaction

References:
* Sjahril R et al. Relationship between U83 gene variation in human herpesvirus 6 and secretion of the U83 gene product. Arch Virol 154:273-83 (2009) doi:10.1007/s00705-008-0307-3
* Dewin DR et al. Identification and characterization of U83A viral chemokine, a broad and potent beta-chemokine agonist for human CCRs with unique selectivity and inhibition by spliced isoform. J Immunol 176:544-56 (2006) doi:10.4049/jimmunol.176.1.544
